One subsystem of iAM_Pb448, a genome-scale metabolic model of Plasmodium berghei: 2 reactions and 1 gene.
The model file names no subsystems; reactions are grouped by the subsystem or pathway that their identifiers have in BiGG, VMH, KEGG or MetaCyc, so a group may be only a fragment of its pathway.

1. N acetylglucosamine 6 phosphate synthase, EC 2.3.1.4
   Acetyl-CoA + D-Glucosamine 6-phosphate <=> N-Acetyl-D-glucosamine 6-phosphate + Coenzyme A + H+  (cytosol)
   Rhea 10292, 10295; KEGG R02058; MetaNetX MNXR95248

2. Phosphoacetylglucosamine mutase, EC 5.4.2.3
   N-Acetyl-D-glucosamine 6-phosphate <=> N-Acetyl-D-glucosamine 1-phosphate  (cytosol)
   Genes: PBANKA_091820
   MetaNetX MNXR95250

Subsystem: Aminosugars metabolism